Regulog: Cobalamin - Shewanellaceae
Species: Shewanellaceae
Database: RegPrecise 3
Biological process: Cobalamin biosynthesis
Effector: Adenosylcobalamin
Regulator family: RF00174
Regulator type: RNA regulatory element
Genomes: Shewanella sp MR-4 (10 genes); Shewanella sp MR-7 (10 genes); Shewanella sp ANA-3 (10 genes); Shewanella oneidensis MR-1 (8 genes); Shewanella piezotolerans WP3 (8 genes); Shewanella denitrificans OS217 (1 genes); Shewanella frigidimarina NCIMB 400 (8 genes); Shewanella putrefaciens CN-32 (8 genes); Shewanella loihica PV-4 (8 genes); Shewanella baltica OS155 (8 genes); Shewanella amazonensis SB2B (8 genes); Shewanella sp W3-18-1 (8 genes); Shewanella woodyi ATCC 51908 (8 genes); Shewanella pealeana ATCC 700345 (8 genes); Shewanella sediminis HAW-EB3 (36 genes); Shewanella halifaxensis HAW-EB4 (9 genes)

Regulated gene orthologs, most conserved first:
- btuB (Outer membrane vitamin B12 receptor BtuB): 16 of 16 genomes (Shewmr4_3302, Shewmr7_0651, Shewana3_3472, SO_0815, swp_3945, Sden_0729, Sfri_0824, Sputcn32_3176, Shew_2990, Sbal_0663, Sama_2631, Sputw3181_0767, Swoo_3735, Spea_3206, Ssed_2165, Shal_3286)
- btuD (Vitamin B12 ABC transporter, ATPase component BtuD): 15 of 16 genomes (Shewmr4_0840, Shewmr7_3182, Shewana3_3280, SO_1033, swp_0994, Sfri_0874, Sputcn32_2963, Shew_0712, Sbal_3366, Sama_0760, Sputw3181_0984, Swoo_4086, Spea_3382, Ssed_2164, Shal_3460)
- btuC (Vitamin B12 ABC transporter, permease component BtuC): 15 of 16 genomes (Shewmr4_0841, Shewmr7_3181, Shewana3_3279, SO_1034, swp_0995, Sfri_0875, Sputcn32_2962, Shew_0713, Sbal_3365, Sama_0761, Sputw3181_0985, Swoo_4085, Spea_3381, Ssed_2163, Shal_3459)
- cobT (Nicotinate-nucleotide--dimethylbenzimidazole phosphoribosyltransferase (EC 2.4.2.21)): 15 of 16 genomes (Shewmr4_0842, Shewmr7_3180, Shewana3_3278, SO_1035, swp_0996, Sfri_0876, Sputcn32_2961, Shew_0714, Sbal_3364, Sama_0762, Sputw3181_0986, Swoo_4084, Spea_3380, Ssed_3734, Shal_3458)
- cobS (Cobalamin synthase): 15 of 16 genomes (Shewmr4_0843, Shewmr7_3179, Shewana3_3277, SO_1036, swp_0997, Sfri_0877, Sputcn32_2960, Shew_0715, Sbal_3363, Sama_0763, Sputw3181_0987, Swoo_4083, Spea_3379, Ssed_2155, Shal_3456)
- cobU (Adenosylcobinamide-phosphate guanylyltransferase (EC 2.7.7.62)): 15 of 16 genomes (Shewmr4_0844, Shewmr7_3178, Shewana3_3276, SO_1037, swp_0998, Sfri_0878, Sputcn32_2959, Shew_0716, Sbal_3362, Sama_0764, Sputw3181_0988, Swoo_4082, Spea_3378, Ssed_2162, Shal_3455)
- cbiP (Cobyric acid synthase): 15 of 16 genomes (Shewmr4_0845, Shewmr7_3177, Shewana3_3275, SO_1038, swp_0999, Sfri_0879, Sputcn32_2958, Shew_0717, Sbal_3361, Sama_0765, Sputw3181_0989, Swoo_4081, Spea_3377, Ssed_2157, Shal_3454)
- btuR (Cob(I)alamin adenosyltransferase (EC 2.5.1.17)): 15 of 16 genomes (Shewmr4_0846, Shewmr7_3176, Shewana3_3274, SO_1039, swp_1000, Sfri_0880, Sputcn32_2957, Shew_0718, Sbal_3360, Sama_0766, Sputw3181_0990, Swoo_4080, Spea_3376, Ssed_2154, Shal_3453)
- btuF (Vitamin B12 ABC transporter, B12-binding component BtuF): 3 of 16 genomes (Shewmr7_3174, Shewana3_3272, Ssed_2161)
- Shewmr4_0847 (Hypothetical protein): 1 of 16 genomes (Shewmr4_0847)
- Shewmr7_3175 (Hypothetical protein): 1 of 16 genomes (Shewmr7_3175)
- Shewana3_3273 (Hypothetical protein): 1 of 16 genomes (Shewana3_3273)
- cbiN (Additional substrate-specific component CbiN of cobalt ECF transporter): 1 of 16 genomes (Ssed_2092)
- cbiM (Substrate-specific component CbiM of cobalt ECF transporter): 1 of 16 genomes (Ssed_2093)
- Ssed_2094 (Additional component of cobalt ECF transporter): 1 of 16 genomes (Ssed_2094)
- cbiQ (Transmembrane component CbiQ of energizing module of cobalt ECF transporter): 1 of 16 genomes (Ssed_2095)
- cbiO (ATPase component CbiO of energizing module of cobalt ECF transporter): 1 of 16 genomes (Ssed_2096)
- cbiD (Cobalt-precorrin-6 synthase, anaerobic): 1 of 16 genomes (Ssed_2080)
- cbiC (Cobalt-precorrin-8x methylmutase (EC 5.4.1.2)): 1 of 16 genomes (Ssed_2081)
- cbiET (CoCobalt-precorrin-6y C5-methyltransferase (EC 2.1.1.-) / Cobalt-precorrin-6y C15-methyltransferase [decarboxylating] (EC 2.1.1.-)): 1 of 16 genomes (Ssed_2082)
- cbiL (Cobalt-precorrin-2 C20-methyltransferase (EC 2.1.1.130)): 1 of 16 genomes (Ssed_2083)
- cbiG (Cobalamin biosynthesis protein CbiG): 1 of 16 genomes (Ssed_2084)
- cbiK (Sirohydrochlorin cobaltochelatase CbiK (EC 4.99.1.3)): 1 of 16 genomes (Ssed_2085)
- cbiH (Cobalt-precorrin-3b C17-methyltransferase): 1 of 16 genomes (Ssed_2086)
- cbiF (Cobalt-precorrin-4 C11-methyltransferase (EC 2.1.1.133)): 1 of 16 genomes (Ssed_2087)
- cysG (Uroporphyrinogen-III methyltransferase (EC 2.1.1.107)): 1 of 16 genomes (Ssed_2088)
- cbiB (Adenosylcobinamide-phosphate synthase): 1 of 16 genomes (Ssed_2089)
- cobD (L-threonine 3-O-phosphate decarboxylase (EC 4.1.1.81)): 1 of 16 genomes (Ssed_2090)
- cobC (Alpha-ribazole-5'-phosphate phosphatase (EC 3.1.3.73)): 1 of 16 genomes (Ssed_2159)
- cobT2 (Predicted nicotinate-nucleotide--dimethylbenzimidazole phosphoribosyltransferase (EC 2.4.2.21)): 1 of 16 genomes (Ssed_2158)
- cbiA (Cobyrinic acid A,C-diamide synthase): 1 of 16 genomes (Ssed_2156)
